Reaction: glycolithocholate (MNXM736494) [side 1] = glycolithocholate (MNXM736494) [side 2]
Mass and charge balanced. Transport between compartments.
Compounds:
- glycolithocholate (MNXM736494; chebi:60008), C26H42NO4, charge -1, SMILES C[C@H](CCC(=O)NCC(=O)[O-])[C@H]1CC[C@H]2[C@@H]3CC[C@@H]4C[C@H](O)CC[C@]4(C)[C@H]3CC[C@]12C

The same reaction in each source database:
- BiGG: Glycolithocholate [model boundary] = Glycolithocholate [extracellular]
- BiGG: Glycolithocholate [model boundary] = Glycolithocholate [cytosol]

Names: Glycolithocholate exchange; Sink for Glycolithocholate

Source identifiers: BiGG EX_HC02193_e, BiGG SK_HC02193_c
MetaNetX MNXR142900
